neoxanthin biosynthesis (MetaCyc pathway; reactions matched in BKMS-react)

- neoxanthin synthase (EC 5.3.99.9): violaxanthin = neoxanthin
   note: natural substrates
   ids: KEGG R06948; MetaCyc RXN1F-155; BRENDA BR48546
-  (EC 5.2.1); no enzyme assigned: Neoxanthin <=> 9'-cis-Neoxanthin
   note: Judged by the quantitative composition of the equilibrium mixture the naturally occurring |FRAME: CPD-7424| is thermodynamically less stable than |FRAME: CPD1F-135|. It is postulated that a neoxanthin Δ9'-isomerase is present and involved in the biosynthesis of abscisic acid in higher plants |CITS: [10725601]|.; natural substrates
   ids: KEGG R06949; MetaCyc RXN-8074
Gene names in square brackets are Swiss-Prot proteins with that EC number.